Curated chemical-gene interactions, Comparative Toxicogenomics Database
Organism: Electrophorus electricus

Interactions in context:
- the compound binds to and results in decreased activity of ACHE protein (PMID 27551891)
- pralidoxime inhibits the reaction [the compound binds to and results in decreased activity of ACHE protein] (PMID 27551891)

Effects on cell and tissue processes:
- the compound results in increased peptidyl-serine modification (PMID 27551891)
- pralidoxime inhibits the reaction [the compound results in increased peptidyl-serine modification] (PMID 27551891)

Compound: Organophosphates (MeSH D010755)
